Adenosylcobalamin biosynthesis in Methanocella arvoryzae (strain DSM 22066 / NBRC 105507 / MRE50)

Class: Cofactor biosynthesis

Member: Probable cobyric acid synthase, gene cobQ (UNCMA_05470), UniProt Q0W1N4
  Function: Catalyzes amidations at positions B, D, E, and G on adenosylcobyrinic A,C-diamide. NH(2) groups are provided by glutamine, and one molecule of ATP is hydrogenolyzed for each amidation.
  Evidence for the pathway: by sequence model

Sub-pathway: adenosylcobalamin from cob(II)yrinate a,c-diamide
Step 7 of 7: Adenosylcobinamide-GDP ribazoletransferase, gene cobS (UNCMA_05580), UniProt Q0W1P5, EC 2.7.8.26
  alpha-ribazole + adenosylcob(III)inamide-GDP = adenosylcob(III)alamin + GMP + H(+) [RHEA:16049]
  alpha-ribazole 5'-phosphate + adenosylcob(III)inamide-GDP = adenosylcob(III)alamin 5'-phosphate + GMP + H(+) [RHEA:23560]
  Cofactors: Mg(2+)
  Location: Cell membrane; Multi-pass membrane protein
  Evidence for the pathway: by sequence model
